Reaction: 1,2-Diacyl-sn-glycerol(16:1(9Z)/20:5(5Z,8Z,11Z,14Z,17Z)) (MNXM1091529) + phosphate (MNXM9) = 1-9-hexadecenoyl-2-5,8,11,14,17-eicosapentaenoyl-sn-glycerol-3-phosphate (MNXM1093541) + H2O (WATER)
Not balanced or not checked.

The same reaction in each source database:
- BiGG: Phosphate + 1,2-Diacyl-sn-glycerol(16:1(9Z)/20:5(5Z,8Z,11Z,14Z,17Z)) = H2O H2O + 1-9-hexadecenoyl-2-5,8,11,14,17-eicosapentaenoyl-sn-glycerol-3-phosphate

Names: Phosphatidate phosphatase (16:1(9Z)/20:5(5Z,8Z,11Z,14Z,17Z))

Source identifiers: BiGG PAPA_HDE_EPA_c
MetaNetX MNXR160252
